Target: ETNK1
Organism: Homo sapiens
Identifier: Q9HBU6
Protein name: Ethanolamine kinase 1

Regulation collected from pathway and interaction resources:
1. FOXP3 (Forkhead box protein P3) regulates transcription of ETNK1 [HTRIdb; PMID 20554955]

Intercellular roles and location: intracellular, transmembrane, transmembrane predicted